UDP-L-arabinose biosynthesis: steps and enzymes across species

Class: Nucleotide-sugar biosynthesis. Curated in 3 organisms.

Sub-pathway: UDP-L-arabinose from UDP-alpha-D-xylose
Step 1 of 1:
- Probable UDP-arabinose 4-epimerase 3 (EC 5.1.3.5), 2 proteins: UDP-beta-L-arabinopyranose = UDP-alpha-D-xylose
- Bifunctional UDP-glucose 4-epimerase and UDP-xylose 4-epimerase 1 (EC 5.1.3.2, 5.1.3.5), 2 proteins: UDP-alpha-D-glucose = UDP-alpha-D-galactose; UDP-beta-L-arabinopyranose = UDP-alpha-D-xylose
- Putative UDP-arabinose 4-epimerase 2 (EC 5.1.3.5), 1 protein: UDP-beta-L-arabinopyranose = UDP-alpha-D-xylose
- Putative UDP-arabinose 4-epimerase 4 (EC 5.1.3.5), 1 protein: UDP-beta-L-arabinopyranose = UDP-alpha-D-xylose
- UDP-arabinose 4-epimerase 1 (EC 5.1.3.5), 1 protein: UDP-beta-L-arabinopyranose = UDP-alpha-D-xylose
- Bifunctional UDP-glucose 4-epimerase and UDP-xylose 4-epimerase 3 (EC 5.1.3.2, 5.1.3.5), 1 protein: UDP-alpha-D-glucose = UDP-alpha-D-galactose; UDP-beta-L-arabinopyranose = UDP-alpha-D-xylose
- Probable UDP-arabinose 4-epimerase 1 (EC 5.1.3.5), 1 protein: UDP-beta-L-arabinopyranose = UDP-alpha-D-xylose
- Probable UDP-arabinose 4-epimerase 2 (EC 5.1.3.5), 1 protein: UDP-beta-L-arabinopyranose = UDP-alpha-D-xylose
